Coagulation, anticoagulation and fibrinolysis maintain a delicate physiological balance between bleeding and thrombosis
Thrombin regulation of synaptic transmission and plasticity: implications for health and disease. Marina Ben Shimon, et al. Front Cell Neurosci. 2015;9:151. PMC4404867, F1

Coagulation, anticoagulation and fibrinolysis maintain a delicate physiological balance between bleeding and thrombosis. Schematic diagram of the coagulation cascade (red), Protein C pathway (blue) and fibrinolysis (green). See main text for more detailed explanation. Abbreviations: TFPI, Tissue Factor Pathway Inhibitor; PAR, Proteases activated receptors; EPCR, Endothelial Protein C Receptor; PA, Plasminogen Activator; PAI, Plasminogen Activator Inhibitor.

Text mining of the figure suggests these Homo sapiens genes: TF, TFPI, PLG, VTN
